A drug

[Properties]
* Formula: C32H31BrN2O2
* Exact mass: 554.1569
* Mol weight: 555.50

[Efficacy]
* Antibacterial (tuberculostatic), ATP synthase inhibitor

[Targets]
* ATP synthase subunit C

[Pathways of the targets]
* Oxidative phosphorylation (ko00190)

[Metabolism]
* Enzyme: CYP3A4

[Class]
* Antibacterial
* DG01966  Antitubercular
* Metabolizing enzyme substrate
* DG01633  CYP3A/CYP3A4 substrate
* DG02913  CYP3A4 substrate

Name of this drug: Bedaquiline (USAN/INN)
KEGG drug D09872

[Classification]
* Anatomical Therapeutic Chemical (ATC) classification > J ANTIINFECTIVES FOR SYSTEMIC USE > J04 ANTIMYCOBACTERIALS > J04A DRUGS FOR TREATMENT OF TUBERCULOSIS > J04AK Other drugs for treatment of tuberculosis > J04AK05 Bedaquiline
* Drug groups > Antibacterial > DG01966  Antitubercular > DG00644  Bedaquiline
* Drug groups > Metabolizing enzyme substrate > DG01633  CYP3A/CYP3A4 substrate > DG02913  CYP3A4 substrate > DG00644  Bedaquiline
* Antimicrobials > Antibacterials > Other antibacterials > Membrane-bound ATP synthase inhibitor
* Drug metabolizing enzymes and transporters [br08309.html] > Drug metabolizing enzymes

[Comment]
* Inhibit the membrane-bound ATP synthase of Mycobacterium tuberculosis.
* Treatment of tuberculosis
* ATC code: J04AK05
* Chemical structure group: DG00644
* Product (DG00644): D09873<JP/US>

[Cross-references]
* CAS: 843663-66-1
* PubChem: 135626627
* PDB-CCD: BQ1[PDBj]
* LigandBox: D09872
